RHEA:43868: a 1-acyl-sn-glycero-3-phosphoethanolamine(in) + Na(+)(in) = a 1-acyl-sn-glycero-3-phosphoethanolamine(out) + Na(+)(out)

Left side:
- a 1-acyl-sn-glycero-3-phosphoethanolamine [1-acyl-sn-glycero-3-phosphoethanolamine zwitterion] (inside): CHEBI:64381; formula C6H13NO7PR, charge 0; SMILES [1*]C(=O)OC[C@@H](O)COP(=O)([O-])OCC[NH3+]
- Na(+) [sodium(1+)] (inside): CHEBI:29101; formula Na, charge 1; SMILES [Na+]
Right side:
- a 1-acyl-sn-glycero-3-phosphoethanolamine [1-acyl-sn-glycero-3-phosphoethanolamine zwitterion] (outside): CHEBI:64381; formula C6H13NO7PR, charge 0; SMILES [1*]C(=O)OC[C@@H](O)COP(=O)([O-])OCC[NH3+]
- Na(+) [sodium(1+)] (outside): CHEBI:29101; formula Na, charge 1; SMILES [Na+]
Reaction SMILES (left to right): [1*]C(=O)OC[C@@H](O)COP(=O)([O-])OCC[NH3+].[Na+]>>[1*]C(=O)OC[C@@H](O)COP(=O)([O-])OCC[NH3+].[Na+]
Status: approved, transport across a membrane, chemically balanced.

Enzymes curated in Swiss-Prot (6 proteins, 5 organisms):
- Mus musculus (Mouse): Mfsd2a, Sodium-dependent lysophosphatidylcholine symporter 1 (Q9DA75; experimental; PMID:24828040)
- Danio rerio (Zebrafish) (Brachydanio rerio): mfsd2aa, Sodium-dependent lysophosphatidylcholine symporter 1-A (Q5U3U7; by similarity); mfsd2ab, Sodium-dependent lysophosphatidylcholine symporter 1-B (Q6DEJ6; by similarity)
- Gallus gallus (Chicken): MFSD2A, Sodium-dependent lysophosphatidylcholine symporter 1 (F1NCD6; by similarity)
- Homo sapiens (Human): MFSD2A, Sodium-dependent lysophosphatidylcholine symporter 1 (Q8NA29; by similarity)
- Xenopus tropicalis (Western clawed frog) (Silurana tropicalis): mfsd2a, Sodium-dependent lysophosphatidylcholine symporter 1 (Q0IHM1; by similarity)

Literature: PMID:24828044
